Transcription factor: Pknox1 (Pbx/knotted 1 homeobox)
Species: Mus musculus
Database: TRRUST v2
Content: regulatory links found by sentence-based text mining and checked by hand

Activated targets (4):
- Pgk2 (phosphoglycerate kinase 2): PMID 17875925
- Ptpn6 (protein tyrosine phosphatase, non-receptor type 6): PMID 20864515
- Syp (synaptophysin): PMID 20864515
- Pbx2 (pre B cell leukemia homeobox 2): PMID 18560600
